MNXR184400: ribonuclease P4

Reaction: All-tRNAs + Ribonucleotides = tRNA-precursors + H2O
Not balanced or not checked.
Compounds:
- All-tRNAs (MNXM491204; seedM:cpd22348)
- Ribonucleotides (MNXM737916; seedM:cpd28111), C5H8O7P*, charge -2, SMILES [*][C@@H]1O[C@H](COP(=O)([O-])[O-])[C@@H](O)[C@H]1O
- tRNA-precursors (MNXM722277; seedM:cpd28576), C10H14O16P3*4, charge -3, SMILES [*]OP(=O)([O-])OC[C@H]1O[C@@H]([*])[C@H](O)[C@@H]1OP(=O)([O-])OC[C@H]1O[C@@H]([*])[C@H](O)[C@@H]1OP(=O)([O-])O[*]
- H2O (WATER; mnx:WATER), H2O, charge 0, SMILES [H]O[H]
EC numbers: 3.1.26.7 (ribonuclease P4)

The same reaction in each source database:
- ModelSEED rxn42068: H2O + tRNA-precursors = All-tRNAs + Ribonucleotides
